MNXR164932: reaction in the MetaNetX namespace

Reaction: solasodine + NADP(+) = H(+) + NADPH + solasod-4-en-3-one
Mass and charge balanced.
Compounds:
- solasodine (MNXM1108324; metacycM:CPD-13080), C27H44NO2, charge 1, SMILES C[C@@H]1CC[C@@]2([NH2+]C1)O[C@H]1C[C@H]3[C@@H]4CC=C5C[C@@H](O)CC[C@]5(C)[C@H]4CC[C@@]3(C)[C@H]1[C@@H]2C
- NADP(+) (MNXM5; chebi:58349), C21H25N7O17P3, charge -3, SMILES NC(=O)C1=CC=C[N+]([C@@H]2O[C@H](COP(=O)([O-])OP(=O)([O-])OC[C@H]3O[C@@H](N4C=NC5=C4N=CN=C5N)[C@H](OP(=O)([O-])[O-])[C@@H]3O)[C@@H](O)[C@H]2O)=C1
- H(+) (MNXM1; mnx:PROTON), H, charge 1, SMILES [H+]
- NADPH (MNXM738702; chebi:57783), C21H26N7O17P3, charge -4, SMILES NC(=O)C1=CN([C@@H]2O[C@H](COP(=O)([O-])OP(=O)([O-])OC[C@H]3O[C@@H](N4C=NC5=C4N=CN=C5N)[C@H](OP(=O)([O-])[O-])[C@@H]3O)[C@@H](O)[C@H]2O)C=CC1
- solasod-4-en-3-one (MNXM819450; metacycM:CPD-22268), C27H42NO2, charge 1, SMILES C[C@@H]1CC[C@@]2([NH2+]C1)O[C@H]1C[C@H]3[C@@H]4CCC5=CC(=O)CC[C@]5(C)[C@H]4CC[C@@]3(C)[C@H]1[C@@H]2C

The same reaction in each source database:
- MetaCyc RXN-20586: solasodine + NADP+ => solasod-4-en-3-one + NADPH + H+
